RBM27: pathway-derived functional interactions
Reactome functional interaction network. Organism: Homo sapiens.

RBM27 is functionally linked, without direction, to [same complex, shared input] C1D, DIS3, EXOSC1, EXOSC10, EXOSC2, EXOSC3, EXOSC4, EXOSC5, EXOSC6, EXOSC7, EXOSC8, EXOSC9, MPHOSPH6, MTREX, NCBP1, NCBP2, PABPN1, PAPOLG, RBM26, SRRT, YTHDC1, YTHDC2, ZC3H3, ZFC3H1.